BioModels BIOMD0000000636: Nair2015 - Interaction between neuromodulators via GPCRs - Effect on cAMP/PKA signaling (D2 Neuron) (part 2 of 3)

Organism: Mus musculus
Publication: PMID 26468202
Annotated as: GO:0004930, GO:0007212, GO:0090494, GO:0004016

Nair2015 - Interaction between neuromodulators via GPCRs - Effect on cAMP/PKA signaling (D2 Neuron)
This model is described in the article:
Sensing Positive versus Negative Reward Signals through Adenylyl Cyclase-Coupled GPCRs in Direct and Indirect Pathway Striatal Medium Spiny Neurons.
Nair AG, Gutierrez-Arenas O, Eriksson O, Vincent P, Hellgren Kotaleski J.
J. Neurosci. 2015 Oct; 35(41): 14017-14030
Abstract:
Transient changes in striatal dopamine (DA) concentration are considered to encode a reward prediction error (RPE) in reinforcement learning tasks. Often, a phasic DA change occurs concomitantly with a dip in striatal acetylcholine (ACh), whereas other neuromodulators, such as adenosine (Adn), change slowly. There are abundant adenylyl cyclase (AC) coupled GPCRs for these neuromodulators in striatal medium spiny neurons (MSNs), which play important roles in plasticity. However, little is known about the interaction between these neuromodulators via GPCRs. The interaction between these transient neuromodulator changes and the effect on cAMP/PKA signaling via Golf- and Gi/o-coupled GPCR are studied here using quantitative kinetic modeling. The simulations suggest that, under basal conditions, cAMP/PKA signaling could be significantly inhibited in D1R+ MSNs via ACh/M4R/Gi/o and an ACh dip is required to gate a subset of D1R/Golf-dependent PKA activation. Furthermore, the interaction between ACh dip and DA peak, via D1R and M4R, is synergistic. In a similar fashion, PKA signaling in D2+ MSNs is under basal inhibition via D2R/Gi/o and a DA dip leads to a PKA increase by disinhibiting A2aR/Golf, but D2+ MSNs could also respond to the DA peak via other intracellular pathways. This study highlights the similarity between the two types of MSNs in terms of high basal AC inhibition by Gi/o and the importance of interactions between Gi/o and Golf signaling, but at the same time predicts differences between them with regard to the sign of RPE responsible for PKA activation.Dopamine transients are considered to carry reward-related signal in reinforcement learning. An increase in dopamine concentration is associated with an unexpected reward or salient stimuli, whereas a decrease is produced by omission of an expected reward. Often dopamine transients are accompanied by other neuromodulatory signals, such as acetylcholine and adenosine. We highlight the importance of interaction between acetylcholine, dopamine, and adenosine signals via adenylyl-cyclase coupled GPCRs in shaping the dopamine-dependent cAMP/PKA signaling in striatal neurons. Specifically, a dopamine peak and an acetylcholine dip must interact, via D1 and M4 receptor, and a dopamine dip must interact with adenosine tone, via D2 and A2a receptor, in direct and indirect pathway neurons, respectively, to have any significant downstream PKA activation.

22. revreaction_22: AC5Ca + ATP <=> AC5Ca*ATP
   rate = mw26af457f_7462_4410_a392_e0bbb6071ea5 * (mw9510e553_a7fd_4c9a_b284_19b3cc01ae7d * mw7df45520_98cc_4c0b_91a7_c6e7297de98a * mw46dccec6_6f0f_40f6_a10c_2f34ae7a005a - mwb494aae2_da19_4ac0_96e2_0dcd9440edc2 * mw619502c3_e319_4e29_a677_b2b5f74fc2cf)
   GO:0005524, GO:0008179
23. revreaction_23: AC5CaGaolfGTP + ATP <=> AC5CaGaolfGTP*ATP
   rate = mw26af457f_7462_4410_a392_e0bbb6071ea5 * (mwb56b5ab7_47cc_4fbc_b68b_dfdc6be6d7a4 * mw42919ead_5972_4151_85ac_fcc88ca105a6 * mw46dccec6_6f0f_40f6_a10c_2f34ae7a005a - mwb494aae2_da19_4ac0_96e2_0dcd9440edc2 * mwbae3bd11_0ab4_4587_a931_9c5dc5e777ba)
   GO:0007189, GO:0005524
24. revreaction_24: AC5CaGaiGTP + ATP <=> AC5CaGaiGTP*ATP
   rate = mw26af457f_7462_4410_a392_e0bbb6071ea5 * (mwa1bc2233_5bb9_4135_88ed_bb51640faec8 * mwed1b3928_8d78_44d1_aee7_9d11d6437cfc * mw46dccec6_6f0f_40f6_a10c_2f34ae7a005a - mwb494aae2_da19_4ac0_96e2_0dcd9440edc2 * mw56dff932_134c_4d88_a611_daad00623fd0)
   GO:0007193, GO:0005524
25. revreaction_25: AC5CaGaolfGTPGaiGTP + ATP <=> AC5CaGaolfGTPGaiGTP*ATP
   rate = mw26af457f_7462_4410_a392_e0bbb6071ea5 * (mw00f3118f_5d5a_48d0_bcc4_749d5f9dc73a * mw2badefa3_32e8_4b66_9e69_245d9ec74e33 * mw46dccec6_6f0f_40f6_a10c_2f34ae7a005a - mwb494aae2_da19_4ac0_96e2_0dcd9440edc2 * mw07c7392b_8d89_4b94_97c5_59f7e256b6f2)
   GO:0007193, GO:0007189, GO:0005524
26. revreaction_26: GaolfGTP + AC5GaiGTP*ATP <=> AC5GaolfGTPGaiGTP*ATP
   rate = mw26af457f_7462_4410_a392_e0bbb6071ea5 * (mw649b47b3_4c3a_4ac9_ae94_5c38ccf81e39 * mw8e34c23f_1891_4dc9_8f97_dc2f12a1706c * mw2075d2cf_955e_4150_98b8_847103c53845 - mwc911f28c_b62f_4269_84ed_d852f6da24f9 * mw0a10f9cb_3f4b_4bfa_ace9_0ecd2bd74b5e)
   GO:0007193, GO:0007189
27. revreaction_27: GaolfGTP + AC5CaGaiGTP*ATP <=> AC5CaGaolfGTPGaiGTP*ATP
   rate = mw26af457f_7462_4410_a392_e0bbb6071ea5 * (mw649b47b3_4c3a_4ac9_ae94_5c38ccf81e39 * mw8e34c23f_1891_4dc9_8f97_dc2f12a1706c * mw56dff932_134c_4d88_a611_daad00623fd0 - mwc911f28c_b62f_4269_84ed_d852f6da24f9 * mw07c7392b_8d89_4b94_97c5_59f7e256b6f2)
   GO:0007193, GO:0007189
28. revreaction_28: GaolfGTP + AC5*ATP <=> AC5GaolfGTP*ATP
   rate = mw26af457f_7462_4410_a392_e0bbb6071ea5 * (mw0a255671_d9ca_4384_a153_ce17e1111453 * mw8e34c23f_1891_4dc9_8f97_dc2f12a1706c * mw7086a13a_619e_4069_b163_d8a05fc55f42 - mwcd307ee9_33da_4303_9c28_644ad2d1630c * mw166e3335_56c3_41ef_af0f_b583860991c1)
   GO:0007189
29. revreaction_29: GaolfGTP + AC5Ca*ATP <=> AC5CaGaolfGTP*ATP
   rate = mw26af457f_7462_4410_a392_e0bbb6071ea5 * (mw0a255671_d9ca_4384_a153_ce17e1111453 * mw8e34c23f_1891_4dc9_8f97_dc2f12a1706c * mw619502c3_e319_4e29_a677_b2b5f74fc2cf - mwcd307ee9_33da_4303_9c28_644ad2d1630c * mwbae3bd11_0ab4_4587_a931_9c5dc5e777ba)
   GO:0007189
30. revreaction_30: Ca + AC5*ATP <=> AC5Ca*ATP
   rate = mw26af457f_7462_4410_a392_e0bbb6071ea5 * (mwe737a297_e5be_46ed_af75_ccc7428c3977 * mwccd3a17c_e207_4663_9b16_327b78882497 * mw7086a13a_619e_4069_b163_d8a05fc55f42 - mwddcb8d81_9f5a_457e_a54c_a0c1b1f29f0b * mw619502c3_e319_4e29_a677_b2b5f74fc2cf)
   GO:0008179, GO:0005509
31. revreaction_31: AC5*ATP + GaiGTP <=> AC5GaiGTP*ATP
   rate = mw26af457f_7462_4410_a392_e0bbb6071ea5 * (mw1ef56a9a_9d9b_4490_8fcd_53b7e50bf5d6 * mw7086a13a_619e_4069_b163_d8a05fc55f42 * mwa2c44a01_28c9_4dbd_b034_364f9b5b6cc3 - mw6ae3f7a6_bf58_475e_930e_6bf7a79f3761 * mw2075d2cf_955e_4150_98b8_847103c53845)
   GO:0007193
32. revreaction_32: GaiGTP + AC5GaolfGTP*ATP <=> AC5GaolfGTPGaiGTP*ATP
   rate = mw26af457f_7462_4410_a392_e0bbb6071ea5 * (mwc52aebc2_571c_4f96_84ee_0613ae73db89 * mwa2c44a01_28c9_4dbd_b034_364f9b5b6cc3 * mw166e3335_56c3_41ef_af0f_b583860991c1 - mw9330e49a_b214_4807_b614_4241a4a12c43 * mw0a10f9cb_3f4b_4bfa_ace9_0ecd2bd74b5e)
   GO:0007193, GO:0007189
33. revreaction_33: AC5Ca*ATP + GaiGTP <=> AC5CaGaiGTP*ATP
   rate = mw26af457f_7462_4410_a392_e0bbb6071ea5 * (mw1ef56a9a_9d9b_4490_8fcd_53b7e50bf5d6 * mw619502c3_e319_4e29_a677_b2b5f74fc2cf * mwa2c44a01_28c9_4dbd_b034_364f9b5b6cc3 - mw6ae3f7a6_bf58_475e_930e_6bf7a79f3761 * mw56dff932_134c_4d88_a611_daad00623fd0)
   GO:0007193
34. revreaction_34: GaiGTP + AC5CaGaolfGTP*ATP <=> AC5CaGaolfGTPGaiGTP*ATP
   rate = mw26af457f_7462_4410_a392_e0bbb6071ea5 * (mwc52aebc2_571c_4f96_84ee_0613ae73db89 * mwa2c44a01_28c9_4dbd_b034_364f9b5b6cc3 * mwbae3bd11_0ab4_4587_a931_9c5dc5e777ba - mw9330e49a_b214_4807_b614_4241a4a12c43 * mw07c7392b_8d89_4b94_97c5_59f7e256b6f2)
   GO:0007193, GO:0007189
35. revreaction_35: cAMP + PKA <=> PKAcAMP2
   rate = mw26af457f_7462_4410_a392_e0bbb6071ea5 * (mw0a87aca4_d8f3_4058_83d0_7addc7e7b981 * mw1c97b02d_169a_4eb8_bc84_1be57c51a255 * mwc783c5e7_7bc8_425a_9bb6_1f01d463365c - mwf79c6674_0a76_49e2_973d_6677fa109433 * mw74e54eed_0d25_4fb0_b677_1192f238c03b)
   GO:0030552, GO:0051018
36. revreaction_36: cAMP + PKAcAMP2 <=> PKAcAMP4
   rate = mw26af457f_7462_4410_a392_e0bbb6071ea5 * (mw36eae1b1_84f0_42c3_ad0d_d27aa571346d * mw1c97b02d_169a_4eb8_bc84_1be57c51a255 * mw74e54eed_0d25_4fb0_b677_1192f238c03b - mwad5ebb51_1d46_40a7_b8d6_13ba4a466b92 * mwffd5a553_8e03_443d_a67e_0cf39d03f89f)
   GO:0030552, GO:0051018
37. revreaction_37: PKAcAMP4 <=> PKAc + PKAreg
   rate = mw26af457f_7462_4410_a392_e0bbb6071ea5 * (mw8deeabf3_8313_4e28_90be_ded2d2f045f3 * mwffd5a553_8e03_443d_a67e_0cf39d03f89f - mw535609a4_02d1_42d0_ba4b_dce4b2136617 * mw68d3f409_9462_4515_8c07_bc105fa0eaf1 * mwcfcf2e7f_907a_4d25_812f_6c10a7293859)
   Reactome R-MMU-111925
38. revreaction_38: cAMP + PDE4 <=> PDE4*cAMP
   rate = mw26af457f_7462_4410_a392_e0bbb6071ea5 * (mw77fab49b_2ba6_4efe_9342_285f4fd3b7fa * mw1c97b02d_169a_4eb8_bc84_1be57c51a255 * mw219e8fae_a38b_4620_8726_e6bd1829a351 - mw05f4bef4_5e8d_4a92_bb74_cc0bb4c0260e * mwf46d3666_f0f3_4f05_9603_d7e6bb69005e)
   GO:0004115
39. revreaction_39: PDE10 + 2 cAMP <=> PDE10c
   rate = mw26af457f_7462_4410_a392_e0bbb6071ea5 * (mwd1b16e73_4fcb_4e4c_9804_3137259ba749 * mw3d9e6efb_8e12_49c9_a87f_e067914b951d * mw1c97b02d_169a_4eb8_bc84_1be57c51a255^2 - mw36cb62c6_0b3c_4d1b_9001_3b37aa7477e2 * mw1041345b_f015_436c_9eff_98211008aa1c)
   GO:0004115
40. revreaction_40: cAMP + PDE10 <=> PDE10*cAMP
   rate = mw26af457f_7462_4410_a392_e0bbb6071ea5 * (mw0b1ccae3_37fa_4a23_a817_cd8fc458dc79 * mw1c97b02d_169a_4eb8_bc84_1be57c51a255 * mw3d9e6efb_8e12_49c9_a87f_e067914b951d - mw6f753a0e_a7ec_4b4b_bcfc_edb95a3f1296 * mw6e845d87_603e_4463_874d_866f554303df)
   GO:0004115
41. revreaction_41: cAMP + PDE10c <=> PDE10c*cAMP
   rate = mw26af457f_7462_4410_a392_e0bbb6071ea5 * (mw326e0065_b4f6_41ae_b1d0_66092dc5ebb2 * mw1c97b02d_169a_4eb8_bc84_1be57c51a255 * mw1041345b_f015_436c_9eff_98211008aa1c - mwca52f04a_bb5f_4d3f_ba6d_939bbb3895b9 * mw1f3b8982_3b8c_42b6_8b0f_49b037cbda43)
   GO:0004115
42. revreaction_42: CaM + Ca <=> CaMCa2
   rate = mw26af457f_7462_4410_a392_e0bbb6071ea5 * (mw894b221b_266d_4277_ac01_83579ed103e6 * mw4b358131_010c_4545_ac4a_13a6c8bc34c4 * mwccd3a17c_e207_4663_9b16_327b78882497 - mw68039b16_b516_4fba_bedd_d4bbc1a23a02 * mw65a14789_ffcf_4bfd_9d53_d2eb2f4d0896)
   GO:0005516, GO:0005509
43. revreaction_43: Ca + CaMCa2 <=> CaMCa4
   rate = mw26af457f_7462_4410_a392_e0bbb6071ea5 * (mw1cc91fa1_3a8e_456d_a05d_6ddd5df00d00 * mwccd3a17c_e207_4663_9b16_327b78882497 * mw65a14789_ffcf_4bfd_9d53_d2eb2f4d0896 - mweb9b200d_dd29_4618_9e73_cddabb464215 * mw8a4a0733_64dd_4474_9aaf_7d750b27ae5b)
   GO:0005509
44. revreaction_44: PP2B + CaM <=> PP2BCaM
   rate = mw26af457f_7462_4410_a392_e0bbb6071ea5 * (mw5557cb87_d4fa_44ba_b006_e67b44862136 * mw25023179_9334_438e_bf3e_4e850f84406a * mw4b358131_010c_4545_ac4a_13a6c8bc34c4 - mwe7952ed1_96f3_4d0c_8977_b6a2b4f26665 * mwfaf786e2_00b7_4e0c_b164_5aa1f4ef6356)
   GO:0005516, GO:0030346
45. revreaction_45: PP2B + CaMCa4 <=> PP2Bc
   rate = mw26af457f_7462_4410_a392_e0bbb6071ea5 * (mwe2bf9c41_d94e_4ff4_a573_8ac4a12513b0 * mw25023179_9334_438e_bf3e_4e850f84406a * mw8a4a0733_64dd_4474_9aaf_7d750b27ae5b - mw810d8094_3a3e_494e_bd1b_fcd9e8ef1d17 * mw4855b1cd_d7bc_4072_9736_dca30bbe448d)
   GO:0033192, GO:0030346
46. revreaction_46: PP2BCaM + Ca <=> PP2BCaMCa2
   rate = mw26af457f_7462_4410_a392_e0bbb6071ea5 * (mwd6652286_f31c_4bfd_a885_ed2f2ca149af * mwfaf786e2_00b7_4e0c_b164_5aa1f4ef6356 * mwccd3a17c_e207_4663_9b16_327b78882497 - mwd6fae483_ca98_40de_bed9_5e2302f769f3 * mwd1171b65_ed6c_4413_bf47_5ed80038a7bd)
   GO:0051721, GO:0005509, GO:0033192
47. revreaction_47: PP2BCaMCa2 + Ca <=> PP2Bc
   rate = mw26af457f_7462_4410_a392_e0bbb6071ea5 * (mwfe873584_629a_46c8_aae9_fdacdb9ad266 * mwd1171b65_ed6c_4413_bf47_5ed80038a7bd * mwccd3a17c_e207_4663_9b16_327b78882497 - mwf3c85708_890c_45d1_bcbc_fe90e9ca792f * mw4855b1cd_d7bc_4072_9736_dca30bbe448d)
   GO:0005509, GO:0051721, GO:0033192, GO:0004723
48. revreaction_48: PP2B + CaMCa2 <=> PP2BCaMCa2
   rate = mw26af457f_7462_4410_a392_e0bbb6071ea5 * (mw0d101277_e2ba_402c_9635_f10e690a9313 * mw25023179_9334_438e_bf3e_4e850f84406a * mw65a14789_ffcf_4bfd_9d53_d2eb2f4d0896 - mw3e479c87_36d8_4cda_a0a2_0ee2b658f51a * mwd1171b65_ed6c_4413_bf47_5ed80038a7bd)
   Reactome R-HSA-201783
49. revreaction_49: B72PP2A + Ca <=> B72PPA2Ca
   rate = mw26af457f_7462_4410_a392_e0bbb6071ea5 * (mw269c014a_6379_44c3_813b_52d8145506e7 * mw522cacf1_5e61_4b95_8742_cf61cb824893 * mwccd3a17c_e207_4663_9b16_327b78882497 - mwc4c3d33d_b2b7_4ab2_a171_1864ea638ec0 * mw3fcd1ec2_a459_49d4_89f7_361e276096d6)
   GO:0005509, GO:0051721
50. revreaction_50: PKAc + DARPP32 <=> PKAc*D32
   rate = mw26af457f_7462_4410_a392_e0bbb6071ea5 * (mw1db20a7e_3972_4c3a_83c0_c6fcd7c9cb45 * mw68d3f409_9462_4515_8c07_bc105fa0eaf1 * mw24435476_9c30_4878_b26f_4b3c5a0685c6 - mw4e2575eb_3641_422c_b836_d854958d4d1e * mw4179e1ff_9035_4c67_a67c_099e25beb9b0)
   GO:0034236, GO:0008157
51. revreaction_51: PKAc + B56PP2A <=> PKAc*B56PP2A
   rate = mw26af457f_7462_4410_a392_e0bbb6071ea5 * (mw690a2134_fb59_4061_be3b_929335ef629b * mw68d3f409_9462_4515_8c07_bc105fa0eaf1 * mw081c9f7b_011e_440f_971d_d0316d2a1e6c - mwc0a23657_7f6c_4e0d_9f11_06b3ab5126f0 * mwe8cc261d_af39_4e88_8a65_a4994dcea2ff)
   GO:0034236, GO:0051721
52. revreaction_52: D32p34 + PP1 <=> PP1D32p34
   rate = mw26af457f_7462_4410_a392_e0bbb6071ea5 * (mw4a930624_fcc1_4d08_8e24_9a0082418629 * mw2f3e9c55_e57f_416e_b4b1_cc49a26192c0 * mw06380287_79c9_4f85_aed6_fa34e7bcdff1 - mw7419e1e3_b601_44a8_93ff_e5b31995791e * mwc57c3c2e_69d5_4336_aff5_d1f429420df2)
   GO:0008157
53. revreaction_53: CDK5 + DARPP32 <=> CDK5*D32
   rate = mw26af457f_7462_4410_a392_e0bbb6071ea5 * (mw1b9e5266_efac_4696_a213_80f9f83d948a * mw32351ce4_eaaf_4827_8efa_342224548d8a * mw24435476_9c30_4878_b26f_4b3c5a0685c6 - mwa27c20d8_b6ed_4617_a6f6_9af2752d3a33 * mw0130a500_18e9_470f_9fac_70af44dc4a9e)
   GO:0008157, GO:0016310
54. revreaction_54: D32p75 + PKAc <=> PKAcD32p75
   rate = mw26af457f_7462_4410_a392_e0bbb6071ea5 * (mw49e66b9c_64bd_428a_9090_15e4132e9781 * mw1184c368_03fc_435a_9086_dc6ed3067935 * mw68d3f409_9462_4515_8c07_bc105fa0eaf1 - mw2037ae7c_b1dc_4517_a61c_88a1f2bdcd12 * mwb320746f_6a8c_4c8b_ae55_23db454339d8)
   GO:0034236, GO:0019888
55. revreaction_55: B56PP2Ap + D32p75 <=> B56PP2Ap*D32p75
   rate = mw26af457f_7462_4410_a392_e0bbb6071ea5 * (mwf1c01e00_be7d_4a3b_af91_3dd9ab9cea62 * mw9417144e_14b1_40d9_bd4b_ccd9f4714305 * mw1184c368_03fc_435a_9086_dc6ed3067935 - mw34b74798_bd70_4456_a53b_9e1e46bb9750 * mw3a3e53fb_bbbf_4433_9f75_a12610dbc312)
   GO:0051721, GO:0008157
56. revreaction_56: B72PP2A + D32p75 <=> B72PP2A*D32p75
   rate = mw26af457f_7462_4410_a392_e0bbb6071ea5 * (mw2226fa14_2b95_45a6_8705_4b38073fc5f7 * mw522cacf1_5e61_4b95_8742_cf61cb824893 * mw1184c368_03fc_435a_9086_dc6ed3067935 - mw009f9583_4e96_4672_ab71_0ef4b697aa6f * mw0459271f_3b39_40a4_948f_aed773482cfc)
   GO:0051721, GO:0019888
57. revreaction_57: D32p75 + B72PPA2Ca <=> B72PP2ACa*D32p75
   rate = mw26af457f_7462_4410_a392_e0bbb6071ea5 * (mwc44dc346_a522_4680_b81d_77540364e07c * mw1184c368_03fc_435a_9086_dc6ed3067935 * mw3fcd1ec2_a459_49d4_89f7_361e276096d6 - mw43aa8259_68fc_4f47_ad18_37eaa0a94b5a * mw9bfd7713_4c48_492c_8583_006bf1b54a1b)
   GO:0051721, GO:0019888
58. revreaction_58: D32p34 + PP2Bc <=> PP2Bc*D32p34
   rate = mw26af457f_7462_4410_a392_e0bbb6071ea5 * (mwa390f769_ebf1_4023_8af0_1c00e2a9bf82 * mw2f3e9c55_e57f_416e_b4b1_cc49a26192c0 * mw4855b1cd_d7bc_4072_9736_dca30bbe448d - mw0beb6cc4_36bd_4022_8993_29f981652ebe * mwcf1bb70c_9d0b_4e82_b58a_6f8e73208af9)
   GO:0030346, GO:0019888
59. revreaction_59: D32p75 + B56PP2A <=> B56PP2A*D32p75
   rate = mw26af457f_7462_4410_a392_e0bbb6071ea5 * (mwb3fdecfc_6465_4e63_888a_7762f542c790 * mw1184c368_03fc_435a_9086_dc6ed3067935 * mw081c9f7b_011e_440f_971d_d0316d2a1e6c - mw19a820fb_1581_4bf1_9577_9e20f3296159 * mwde741b91_d5bf_44a9_ad45_404d7259d051)
   GO:0051721, GO:0019888
60. revreaction_60: D32p34 + B72PPA2Ca <=> B72PP2ACa*D32p34
   rate = mw26af457f_7462_4410_a392_e0bbb6071ea5 * (mwe79f507b_73c9_4056_ae91_6244dcbc49bb * mw2f3e9c55_e57f_416e_b4b1_cc49a26192c0 * mw3fcd1ec2_a459_49d4_89f7_361e276096d6 - mw26206710_ba98_4010_9e5b_c3aae2ce29ec * mw8825a609_0983_4fb4_a264_e2f7e43d17b3)
   GO:0051721, GO:0019888
61. revreaction_61: D32p34 + B72PP2A <=> B72PP2A*D32p34
   rate = mw26af457f_7462_4410_a392_e0bbb6071ea5 * (mwe79f507b_73c9_4056_ae91_6244dcbc49bb * mw2f3e9c55_e57f_416e_b4b1_cc49a26192c0 * mw522cacf1_5e61_4b95_8742_cf61cb824893 - mw26206710_ba98_4010_9e5b_c3aae2ce29ec * mwa9e7a93f_2393_4220_9ac8_79a02d068dc3)
   GO:0051721, GO:0019888
62. irrevreaction_1: A2ARAdnGolf => Gbgolf + A2ARAdn + GaolfGTP
   rate = mw26af457f_7462_4410_a392_e0bbb6071ea5 * mw0dd72d64_80e1_4f76_a444_fd175dbfab0c * A2ARAdnGolf
   GO:0001664, GO:0007201
   The second term is now obsolete, but more accurately describes this reaction.
63. irrevreaction_2: GaolfGTP => GaolfGDP
   rate = mw26af457f_7462_4410_a392_e0bbb6071ea5 * mw5623544e_e7e1_439f_88d3_3b0cbea8ccf5 * mw8e34c23f_1891_4dc9_8f97_dc2f12a1706c
   GO:0003924
64. irrevreaction_3: GaolfGDP + Gbgolf => Golf
   rate = mw26af457f_7462_4410_a392_e0bbb6071ea5 * mw2f090a45_946b_4587_a3e3_b29f3bb5c6ae * mwfed0682b_39f1_4b09_94e8_c45a51744092 * mwaf471bc1_f98a_4115_b0ee_45c189ea20b5
   GO:0001664, GO:0031681, GO:0001965
65. irrevreaction_4: D2RDAGi => GaiGTP + D2RDA + Gbgi
   rate = mw26af457f_7462_4410_a392_e0bbb6071ea5 * mwd05b4199_53ad_4807_9a8c_d93ce35be857 * mwe4e36b8e_18b8_4c76_bd46_13614b71da5c
   GO:0001664, GO:0007201
   The second term is now obsolete, but more accurately describes this reaction.
66. irrevreaction_5: GaiGTP => GaiGDP
   rate = mw26af457f_7462_4410_a392_e0bbb6071ea5 * mwfcfb91ff_a495_41f9_bdff_fcef779112fd * mwa2c44a01_28c9_4dbd_b034_364f9b5b6cc3
   GO:0003924
67. irrevreaction_6: Gbgi + GaiGDP => Gi
   rate = mw26af457f_7462_4410_a392_e0bbb6071ea5 * mw5175a06e_3927_4993_9242_8f76b0aaf42f * mwb80e4fa1_4849_4ed5_b3b0_3e3025c61ad8 * mw9bcba6bc_9788_4f7f_afb5_1c8f3b33c3d1
   GO:0001664, GO:0001965, GO:0031683
68. irrevreaction_7: AC5GaolfGTP*ATP => cAMP + AC5GaolfGTP
   rate = mw26af457f_7462_4410_a392_e0bbb6071ea5 * mw8186cb1d_66c4_4855_bcbb_82d75173ae8a * mw166e3335_56c3_41ef_af0f_b583860991c1
   Reactome R-MMU-170676
   This identifier may not work in the pathway browser, but works properly when entered into reactome.org search bar.
69. irrevreaction_8: cAMP + AC5GaolfGTP => AC5GaolfGTP*ATP
   rate = mw26af457f_7462_4410_a392_e0bbb6071ea5 * mw789c453f_f13d_467f_8f02_d5a714cda15d * mw1c97b02d_169a_4eb8_bc84_1be57c51a255 * mwfe9ed415_d5af_469c_a549_d8981f1eb01f
   Reactome R-MMU-170676
   This identifier may not work in the pathway browser, but works properly when entered into reactome.org search bar.
70. irrevreaction_9: AC5*ATP => cAMP + AC5
   rate = mw26af457f_7462_4410_a392_e0bbb6071ea5 * mw98b63d59_8744_4e8c_8653_68ae1eb4ad40 * mw7086a13a_619e_4069_b163_d8a05fc55f42
   Reactome R-MMU-111930
71. irrevreaction_10: cAMP + AC5 => AC5*ATP
   rate = mw26af457f_7462_4410_a392_e0bbb6071ea5 * mwaa3af366_350e_4f18_936b_6372dc484f82 * mw1c97b02d_169a_4eb8_bc84_1be57c51a255 * mw724f1afe_8032_40ae_96ca_808ab7b8b943
   Reactome R-MMU-111930
72. irrevreaction_11: AC5GaiGTP*ATP => cAMP + AC5GaiGTP
   rate = mw26af457f_7462_4410_a392_e0bbb6071ea5 * mwe4474191_0c92_406c_a6f5_4a167f541d36 * mw2075d2cf_955e_4150_98b8_847103c53845
   Reactome R-MMU-170676
   This identifier may not work in the pathway browser, but works properly when entered into reactome.org search bar.
73. irrevreaction_12: cAMP + AC5GaiGTP => AC5GaiGTP*ATP
   rate = mw26af457f_7462_4410_a392_e0bbb6071ea5 * mw17d612a2_c9d5_4251_8122_5f037fc630e3 * mw1c97b02d_169a_4eb8_bc84_1be57c51a255 * mw29ba9e7c_6865_4817_8775_be2dbc29651e
   Reactome R-MMU-170676
   This identifier may not work in the pathway browser, but works properly when entered into reactome.org search bar.
74. irrevreaction_13: AC5GaolfGTPGaiGTP*ATP => cAMP + AC5GaolfGTPGaiGTP
   rate = mw26af457f_7462_4410_a392_e0bbb6071ea5 * mw5301f7f5_60df_4eb9_ba3b_81e6519d1cbb * mw0a10f9cb_3f4b_4bfa_ace9_0ecd2bd74b5e
   Reactome R-MMU-170676
   This identifier may not work in the pathway browser, but works properly when entered into reactome.org search bar.
75. irrevreaction_14: cAMP + AC5GaolfGTPGaiGTP => AC5GaolfGTPGaiGTP*ATP
   rate = mw26af457f_7462_4410_a392_e0bbb6071ea5 * mw5f50df8c_48a1_4c29_9e24_cca9a1242ee5 * mw1c97b02d_169a_4eb8_bc84_1be57c51a255 * mwd794c746_c826_4ba1_9e09_a9d1e122d925
   Reactome R-MMU-170676
   This identifier may not work in the pathway browser, but works properly when entered into reactome.org search bar.
76. irrevreaction_15: AC5CaGaolfGTPGaiGTP*ATP => cAMP + AC5CaGaolfGTPGaiGTP
   rate = mw26af457f_7462_4410_a392_e0bbb6071ea5 * mw1a6a8649_d7cb_4379_983a_cca2acac3112 * mw07c7392b_8d89_4b94_97c5_59f7e256b6f2
   Reactome R-MMU-170676
   This identifier may not work in the pathway browser, but works properly when entered into reactome.org search bar.
77. irrevreaction_16: cAMP + AC5CaGaolfGTPGaiGTP => AC5CaGaolfGTPGaiGTP*ATP
   rate = mw26af457f_7462_4410_a392_e0bbb6071ea5 * mw86fd6328_2ac3_4dc0_97a2_698cf44eed12 * mw1c97b02d_169a_4eb8_bc84_1be57c51a255 * mw2badefa3_32e8_4b66_9e69_245d9ec74e33
   Reactome R-MMU-170676
   This identifier may not work in the pathway browser, but works properly when entered into reactome.org search bar.
78. irrevreaction_17: AC5CaGaiGTP*ATP => cAMP + AC5CaGaiGTP
   rate = mw26af457f_7462_4410_a392_e0bbb6071ea5 * mwc728d91d_7616_43db_bd1d_55e49e9c026a * mw56dff932_134c_4d88_a611_daad00623fd0
   Reactome R-MMU-170676
   This identifier may not work in the pathway browser, but works properly when entered into reactome.org search bar.
79. irrevreaction_18: cAMP + AC5CaGaiGTP => AC5CaGaiGTP*ATP
   rate = mw26af457f_7462_4410_a392_e0bbb6071ea5 * mwdb2a670f_13fb_4bda_8c72_d706c6bc37e9 * mw1c97b02d_169a_4eb8_bc84_1be57c51a255 * mwed1b3928_8d78_44d1_aee7_9d11d6437cfc
   Reactome R-MMU-170676
   This identifier may not work in the pathway browser, but works properly when entered into reactome.org search bar.
80. irrevreaction_19: AC5Ca*ATP => cAMP + AC5Ca
   rate = mw26af457f_7462_4410_a392_e0bbb6071ea5 * mw65cae8fe_0eac_4792_88bf_2dfb441030e5 * mw619502c3_e319_4e29_a677_b2b5f74fc2cf
   Reactome R-MMU-442715